Pathway: 7-cyano-7-deazaguanine biosynthesis
Organism: Klebsiella pneumoniae subsp. pneumoniae (strain ATCC 700721 / MGH 78578)

Class: Purine metabolism

Member: 7-cyano-7-deazaguanine synthase, gene queC (KPN78578_03970), UniProt A6T5I7, EC 6.3.4.20
  7-carboxy-7-carbaguanine + NH4(+) + 2 ATP => 7-cyano-7-carbaguanine + 2 AMP + 2 diphosphate + 2 H(+) [RHEA:27982]
  7-carboxy-7-carbaguanine + ATP + H(+) => 7-carboxyadenylyl-7-carbaguanine + diphosphate [RHEA:85175]
  7-carboxyadenylyl-7-carbaguanine + NH4(+) => 7-amido-7-carbaguanine + AMP + 2 H(+) [RHEA:85179]
  7-amido-7-carbaguanine + ATP => 7-iminomethyladenylyl-7-carbaguanine + diphosphate [RHEA:85183]
  7-iminomethyladenylyl-7-carbaguanine => 7-cyano-7-carbaguanine + AMP + H(+) [RHEA:85187]
  Cofactors: Zn(2+)
  Function: Catalyzes the ATP-dependent conversion of 7-carboxy-7-deazaguanine (CDG) to 7-cyano-7-deazaguanine (preQ(0)).
  Evidence for the pathway: by sequence model
